MNXR132957: aldehyde dehydrogenase [NAD(P)+]

Reaction: NADH + 2 H(+) + tetracosanoate = tetracosanal + NAD(+) + H2O
Mass and charge balanced.
Compounds:
- NADH (MNXM10; chebi:57945), C21H27N7O14P2, charge -2, SMILES NC(=O)C1=CN([C@@H]2O[C@H](COP(=O)([O-])OP(=O)([O-])OC[C@H]3O[C@@H](N4C=NC5=C4N=CN=C5N)[C@H](O)[C@@H]3O)[C@@H](O)[C@H]2O)C=CC1
- H(+) (MNXM1; mnx:PROTON), H, charge 1, SMILES [H+]
- tetracosanoate (MNXM3297; chebi:31014), C24H47O2, charge -1, SMILES CCCCCCCCCCCCCCCCCCCCCCCC(=O)[O-]
- tetracosanal (MNXM83810; chebi:169310), C24H48O, charge 0, SMILES CCCCCCCCCCCCCCCCCCCCCCCC=O
- NAD(+) (MNXM8; chebi:57540), C21H26N7O14P2, charge -1, SMILES NC(=O)C1=CC=C[N+]([C@@H]2O[C@H](COP(=O)([O-])OP(=O)([O-])OC[C@H]3O[C@@H](N4C=NC5=C4N=CN=C5N)[C@H](O)[C@@H]3O)[C@@H](O)[C@H]2O)=C1
- H2O (WATER; mnx:WATER), H2O, charge 0, SMILES [H]O[H]
EC numbers: 1.2.1.48 (long-chain-aldehyde dehydrogenase); 1.2.1.5 (aldehyde dehydrogenase [NAD(P)(+)])

The same reaction in each source database:
- SABIO-RK 6800: NAD+ + H2O + Tetracosanal = NADH + H+ + Tetracosanoic acid
- ModelSEED rxn36557 (aldehyde dehydrogenase [NAD(P)+]; ALDEHYDE-DEHYDROGENASE-NADORNOP+-RXN.c.metaexp.CPD-7885_NAD_NADH_TETRACOSANOATE; ALDH; aldehyde:NAD(P)+ oxidoreductase): H2O + NAD + tetracosanal = NADH + 2 H+ + tetracosanoate
